Pathway figure: Aerobic and anaerobic pathway by several metabolic regulators
Paper: L-lactate as an indicator for cellular metabolic status: An easy and cost-effective colorimetric L-lactate assay. Kira Schmiedeknecht, et al. PLoS One. 2022;17(7):e0271818. PMC9307176, F3

Caption: Schematic representation of utilized glycolysis regulators and their targets in the aerobic and anaerobic pathway. LDH = lactate dehydrogenase; PDH = pyruvate dehydrogenase; PDK = pyruvate dehydrogenase kinase; TCA cycle = tricarboxylic acid cycle.
